Organism: Escherichia coli (strain SE11)

Member: Cytochrome c-552, gene nrfA (ECSE_4365), UniProt B6I5T8, EC 1.7.2.2
  6 Fe(III)-[cytochrome c] + NH4(+) + 2 H2O = 6 Fe(II)-[cytochrome c] + nitrite + 8 H(+) [RHEA:13089]
  Cofactors: Ca(2+), heme c
  Location: Periplasm
  Evidence for the pathway: by sequence model

Pathway: nitrate reduction (assimilation) (nitrogen metabolism) in Escherichia coli (strain SE11).
